Pathway figure: Extracellular matrix stiffness—The central cue for skin fibrosis
Paper: Extracellular matrix stiffness—The central cue for skin fibrosis. Kang Wang, et al. Front Mol Biosci. 2023;10:1132353. PMC10031116, F6
Possible Homo sapiens genes, matched automatically to the figure's text: TGFBR3, SMAD6, SMAD7, SMAD3, TRAF6, TRAF4, CDC42, SMAD2, SMAD4, RHOA

Caption: Interaction of the TGF-β signaling pathway through Smad and non-Smad pathways in fibrosis. Mature TGF-β binds to TGFBR and acts on downstream molecules through the Smad and non-Smad pathways, thereby regulating ECM production. The downstream molecules of these pathways can interact with the molecules of the Smad pathway to inhibit or promote ECM production.
